Pentose phosphate pathway in Lactobacillus delbrueckii subsp. bulgaricus (strain ATCC 11842 / DSM 20081 / BCRC 10696 / JCM 1002 / NBRC 13953 / NCIMB 11778 / NCTC 12712 / WDCM 00102 / Lb 14)

Class: Carbohydrate degradation

Sub-pathway: D-ribose 5-phosphate from D-ribulose 5-phosphate (non-oxidative stage)
Step 1 of 1: Ribose-5-phosphate isomerase A, gene rpiA (Ldb0531), UniProt Q1GBA8, EC 5.3.1.6
  aldehydo-D-ribose 5-phosphate = D-ribulose 5-phosphate [RHEA:14657]
  Function: Catalyzes the reversible conversion of ribose-5-phosphate to ribulose 5-phosphate.
  Evidence for the pathway: by sequence model
